Drug: Pamapimod (INN/USAN)
KEGG drug D08963

Properties:
Formula: C19H20F2N4O4
Exact mass: 406.1453
Mol weight: 406.38

Efficacy:
Antirheumatic, Mitogen-activated protein kinase inhibitor

Targets:
P38alpha (MAPK14)

Pathways of the targets:
MAPK signaling pathway (hsa04010)
VEGF signaling pathway (hsa04370)
Osteoclast differentiation (hsa04380)

Classification:
Target-based classification of drugs > Protein kinases > Serine/threonine kinases > CMGC group > P38alpha (MAPK14)

Comment:
Treatment of rheumatoid arthritis

Cross-references:
CAS: 449811-01-2
PubChem: 96025646
ChEBI: 90685
PDB-CCD: FLW[PDBj]
LigandBox: D08963
